One subsystem of iAM_Pv461, a genome-scale metabolic model of Plasmodium vivax Sal-1: 10 reactions and 8 genes.
The model file names no subsystems; reactions are grouped by the subsystem or pathway that their identifiers have in BiGG, VMH, KEGG or MetaCyc, so a group may be only a fragment of its pathway.

1. Deoxyribose-phosphate aldolase, EC 4.1.2.4
   2-Deoxy-D-ribose 5-phosphate ⇌ Acetaldehyde + Glyceraldehyde 3-phosphate  (cytosol)
   Genes: PVX_001945

2. Glycerol kinase, EC 2.7.1.30
   ATP + Glycerol → ADP + Glycerol 3-phosphate + H+  (cytosol)
   Genes: PVX_083470

3. Gluconokinase, EC 2.7.1.12
   ATP + D-Gluconate → 6-Phospho-D-gluconate + ADP + H+  (cytosol)
   Genes: PVX_083470

4. Phosphomannomutase, EC 5.4.2.8
   D-Mannose 1-phosphate ⇌ D-Mannose 6-phosphate  (cytosol)
   Genes: PVX_001740

5. Mannose-6-phosphate isomerase, EC 5.3.1.8
   D-Mannose 6-phosphate ⇌ D-Fructose 6-phosphate  (cytosol)
   Genes: PVX_093650

6. D-fructose 6-phosphate phosphatase
   D-Fructose 6-phosphate + H2O → D-Fructose + Phosphate  (cytosol)
   Genes: PVX_122960 or PVX_089635

7. Hexokinase (D-fructose:ATP), EC 2.7.1.1, 2.7.1.4
   ATP + D-Fructose → ADP + D-Fructose 6-phosphate + H+  (cytosol)
   Genes: PVX_114315

8. Phosphopentomutase, EC 5.4.2.7, 5.4.2.2
   Alpha-D-Ribose 1-phosphate ⇌ Alpha-D-Ribose 5-phosphate  (cytosol)
   Genes: PVX_094845

9. Hexokinase (D-mannose:ATP), EC 2.7.1.1, 2.7.1.7
   ATP + D-Mannose → ADP + H+ + D-Mannose 6-phosphate  (cytosol)
   Genes: PVX_114315

10. Phosphoglucomutase, EC 5.4.2.2, 5.4.2.8, 5.4.2.5
   D-Glucose 1-phosphate ⇌ D-Glucose 6-phosphate  (cytosol)
   Genes: PVX_094845

Genes: PVX_001945, PVX_122960, PVX_089635, PVX_083470, PVX_093650, PVX_001740, PVX_094845, PVX_114315

Subsystem: Alternate Carbon Metabolism